MNXR135165: 3-Dehydroxycarnitine:oxygen oxidoreductase (3-hydroxylating)

Reaction: (R)-carnitine (MNXM1105737) = 3-Dehydroxycarnitine (MNXM14541)
Not balanced or not checked.
EC numbers: 1.14.11.1 (gamma-butyrobetaine dioxygenase)

The same reaction in each source database:
- ModelSEED rxn06162 (3-Dehydroxycarnitine:oxygen oxidoreductase (3-hydroxylating)): 3-Dehydroxycarnitine = Carnitine
